Acacb, acetyl-CoA carboxylase beta (Rattus norvegicus)
======================================================

Lipid-related gene in the LIPID MAPS Proteome Database (LMP012884). Gene ID 116719. UniProt O70151.

Synonyms: Acc2;
Alternate names: acetyl-CoA carboxylase 2; acetyl-Coenzyme A carboxylase 2; acetyl-Coenzyme A carboxylase beta;
Map Location: 12q16
Summary: catalyzes the carboxylation of acetyl-CoA to malonyl-CoA during fatty acid biosynthesis; involved in fatty acid oxidation and insulin secretion signaling [RGD, Feb 2006]
Cofactor: Note=Biotin. ;
Similarity: Contains ATP-grasp domain
Similarity: Contains biotin carboxylation domain
Similarity: Contains biotinyl-binding domain
KEGG pathways: Adipocytokine signaling pathway; AMPK signaling pathway; Fatty acid biosynthesis; Fatty acid biosynthesis, initiation; Fatty acid metabolism; Insulin signaling pathway; Metabolic pathways; Propanoate metabolism; Pyruvate metabolism
GO function: acetyl-CoA carboxylase activity (IDA); ATP binding (IDA); biotin binding (IMP); biotin carboxylase activity (IEA); metal ion binding (IEA)
GO process: acetyl-CoA metabolic process (IDA); fatty acid biosynthetic process (IEA); response to drug (IEP); response to organic cyclic compound (IMP)
GO component: mitochondrion (IDA)
Domains: ATP-grasp fold; ATP-grasp fold, subdomain 1; ATP-grasp fold, subdomain 2; Acetyl-CoA carboxylase, central domain; Acetyl-coenzyme A carboxyltransferase, C-terminal; Acetyl-coenzyme A carboxyltransferase, N-terminal; Biotin carboxylase, C-terminal; Biotin carboxylation domain; Biotin/lipoyl attachment; Carbamoyl-phosphate synthase, large subunit, N-terminal; Carbamoyl-phosphate synthetase large subunit-like, ATP-binding domain; Carboxyl transferase; ClpP/crotonase-like domain; Pre-ATP-grasp domain; Rudiment single hybrid motif; Single hybrid motif